Module: Terpentecin biosynthesis, GGAP => terpentecin
KEGG module M00788
Class: Pathway modules > Biosynthesis of other secondary metabolites > Biosynthesis of other antibiotics

[Reaction steps]
1) Geranylgeranyl diphosphate => Terpentedienyl diphosphate. Geranylgeranyl diphosphate <=> Terpentedienyl diphosphate (R09714, EC 5.5.1.15); catalysed by terpentedienyl-diphosphate synthase (cyc1, K19835).
2) Terpentedienyl diphosphate => Terpentetriene. Terpentedienyl diphosphate <=> Terpentetriene + Diphosphate (R09684, EC 4.2.3.36); catalysed by terpentetriene synthase (cyc2, K19834).
3) Terpentetriene => Terpentecin. Terpentetriene <=> Terpentecin (R11069).

[Required orthologs, block by block]
1) terpentedienyl-diphosphate synthase (cyc1, K19835)
2) terpentetriene synthase (cyc2, K19834)

[Logical definition]
K19835 K19834

[Pathways]
- Biosynthesis of various antibiotics (map00998)
- Metabolic pathways (map01100)
- Biosynthesis of secondary metabolites (map01110)

[References]
- Dairi T et al. Eubacterial diterpene cyclase genes essential for production of the isoprenoid antibiotic terpentecin. J Bacteriol 183:6085-94 (2001) doi:10.1128/JB.183.20.6085-6094.2001
- Hamano Y et al. Functional analysis of eubacterial diterpene cyclases responsible for biosynthesis of a diterpene antibiotic, terpentecin. J Biol Chem 277:37098-104 (2002) doi:10.1074/jbc.M206382200
